Pathway: thiamine diphosphate biosynthesis
Organism: Shewanella baltica (strain OS185)

Class: Cofactor biosynthesis

Member: Thiazole synthase, gene thiG (Shew185_2319), UniProt A6WNR8, EC 2.8.1.10
  [ThiS sulfur-carrier protein]-C-terminal-Gly-aminoethanethioate + 2-iminoacetate + 1-deoxy-D-xylulose 5-phosphate = [ThiS sulfur-carrier protein]-C-terminal Gly-Gly + 2-[(2R,5Z)-2-carboxy-4-methylthiazol-5(2H)-ylidene]ethyl phosphate + 2 H2O + H(+) [RHEA:26297]
  Location: Cytoplasm
  Function: Catalyzes the rearrangement of 1-deoxy-D-xylulose 5-phosphate (DXP) to produce the thiazole phosphate moiety of thiamine. Sulfur is provided by the thiocarboxylate moiety of the carrier protein ThiS. In vitro, sulfur can be provided by H(2)S.
  Evidence for the pathway: by sequence model
Member: tRNA sulfurtransferase, gene thiI (Shew185_1348), UniProt A6WL09, EC 2.8.1.4
  [ThiI sulfur-carrier protein]-S-sulfanyl-L-cysteine + a uridine in tRNA + 2 reduced [2Fe-2S]-[ferredoxin] + ATP + H(+) = [ThiI sulfur-carrier protein]-L-cysteine + a 4-thiouridine in tRNA + 2 oxidized [2Fe-2S]-[ferredoxin] + AMP + diphosphate [RHEA:24176]
  [ThiS sulfur-carrier protein]-C-terminal Gly-Gly-AMP + S-sulfanyl-L-cysteinyl-[cysteine desulfurase] + AH2 = [ThiS sulfur-carrier protein]-C-terminal-Gly-aminoethanethioate + L-cysteinyl-[cysteine desulfurase] + A + AMP + 2 H(+) [RHEA:43340]
  Location: Cytoplasm
  Evidence for the pathway: by sequence model
